iYO844: Phosphate and sulfur
Organism: Bacillus subtilis subsp. subtilis str. 168
13 reactions and 7 genes.

1. FmnRD dependent monooxygenase  methanesulfonate
   Flavin mononucleotide reduced + Methanesulfonate + O2 -> Formaldehyde + FMN + H2O + H+ + Sulfite  (cytosol)
   Genes: ssuD [BSU08860]

2. Sulfite reductase  NADPH2, EC 1.8.1.2
   3 H2O + Hydrogen sulfide + 3 NADP+ <-> 4 H+ + 3 NADPH + Sulfite  (cytosol)
   Genes: cysI [BSU33430] or cysJ [BSU33440]

3. FMN dependent monooxygenase  ethanesulfonate
   Ethanesulfonate + Flavin mononucleotide reduced + O2 -> Acetaldehyde + FMN + H2O + H+ + Sulfite  (cytosol)
   Genes: ssuD [BSU08860]

4. FMN dependent monooxygenase  butanesulfonate
   Butanesulfonate + Flavin mononucleotide reduced + O2 -> Butanal + FMN + H2O + H+ + Sulfite  (cytosol)
   Genes: ssuD [BSU08860]

5. FMN dependent monooxygenase  hexanesulfonate
   Flavin mononucleotide reduced + Hexanesulfonate + O2 -> FMN + H2O + H+ + Hexanal + Sulfite  (cytosol)
   Genes: ssuD [BSU08860]

6. FMN dependent monooxygenase  taurine
   Flavin mononucleotide reduced + O2 + Taurine C2H7NO3S -> Aminoacetaldehyde + FMN + H2O + H+ + Sulfite  (cytosol)
   Genes: ssuD [BSU08860]

7. FMN dependent monooxygenase  sulfoacetate
   Flavin mononucleotide reduced + O2 + Sulfoacetate -> FMN + Glyoxylate + H2O + H+ + Sulfite  (cytosol)
   Genes: ssuD [BSU08860]

8. FMN dependent monooxygenase  isethionate
   Flavin mononucleotide reduced + Isethionate + O2 -> FMN + Glycolaldehyde + H2O + H+ + Sulfite  (cytosol)
   Genes: ssuD [BSU08860]

9. Alkaline phosphatase, EC 3.1.3.2, 3.1.3.1
   Dihydroxyacetone phosphate + H2O <-> Dihydroxyacetone + Phosphate  (cytosol)
   Genes: phoA [BSU09410] or phoB [BSU05740]

10. Alkaline phosphatase  Dihydroneopterin, EC 3.1.3.1
   2-Amino-4-hydroxy-6-(erythro-1,2,3-trihydroxypropyl)dihydropteridine triphosphate + 3 H2O -> Dihydroneopterin + 2 H+ + 3 Phosphate  (cytosol)
   Genes: phoA [BSU09410] or phoB [BSU05740]

11. Inorganic diphosphatase, EC 3.6.1.1
   H2O + Diphosphate -> H+ + 2 Phosphate  (cytosol)
   Genes: ppaC [BSU40550]

12. Sulfate adenylyltransferase, EC 2.7.7.4
   ATP + H+ + Sulfate <-> Adenosine 5'-phosphosulfate + Diphosphate  (cytosol)
   Genes: sat [BSU15590]

13. Trimetaphosphate hydrolase
   H2O + Trimetaphosphate -> H+ + Inorganic triphosphate  (cytosol)